NDE1: pathway-derived functional interactions
Reactome functional interaction network. Organism: Homo sapiens.

- NDE1 acts on [catalysis] RAB8A.
- NDE1 is acted on by [activation] SEPTIN2.
- NDE1 is acted on by [catalysis, same complex, shared input] PLK1.
- NDE1 is acted on by [catalysis, same complex] CDK1.
- NDE1 is acted on by [catalysis] CCNB1, CCNB2, ESPL1.
- NDE1 is functionally linked, without direction, to [same complex, same reaction, shared input] CDC42, DIAPH2.
- NDE1 is functionally linked, without direction, to [same complex, shared input] AHCTF1, AHI1, AJUBA, AURKB, B9D1, B9D2, BIRC5, BORA, BUB1, BUB1B, BUB3, C2CD3, CC2D2A, CDC20, CDCA5, CDCA8, CENPA, CENPC, CENPE, CENPF, CENPH, CENPI, CENPK, CENPL, CENPM, CENPN, CENPO, CENPP, CENPQ, CENPS, CENPT, CENPU, CEP164, CEP83, CEP89, CKAP5, CLASP1, CLASP2, CLIP1, DSN1, DYNC1H1, DYNC1I1, DYNC1I2, DYNC1LI1, DYNC1LI2, DYNLL1, DYNLL2, EML4, ERCC6L, FBF1, HMMR, INCENP, ITGB3BP, KIF18A, KIF2A, KIF2B, KIF2C, KNL1, KNTC1, MAD1L1, MAD2L1, MAPRE1, MARK4, MIS12, MKS1, MZT1, MZT2A, MZT2B, NDC80, NDEL1, NEDD1, NME7, NPHP1, NPHP4, NSL1, NUDC, NUF2, NUMA1, NUP107, NUP133, NUP160, NUP37, NUP43, NUP85, NUP98, PAFAH1B1, PDS5A, PDS5B, PMF1, PPP1CC, RAB11A, RAB3IP, RAD21, RANBP2, RANGAP1, RCC2, RPGRIP1L, RPS27, SCLT1, SEC13, SEH1L, SGO1, SGO2, SKA1, SKA2, SMC1A, SMC3, SPC24, SPC25, SPDL1, STAG1, STAG2, TAOK1, TCTN1, TCTN2, TCTN3, TMEM216, TMEM67, TPX2, TTBK2, TUBG1, TUBG2, TUBGCP2, TUBGCP3, TUBGCP4, TUBGCP5, TUBGCP6, WAPL, XPO1, ZW10, ZWILCH, ZWINT.
- NDE1 is functionally linked, without direction, to [same complex] ACTR1A, AKAP9, ALMS1, AURKA, CCP110, CDK5RAP2, CEP131, CEP135, CEP152, CEP162, CEP192, CEP250, CEP290, CEP41, CEP43, CEP57, CEP63, CEP70, CEP72, CEP76, CEP78, CEP97, CETN2, CNTRL, CPAP, CSNK1D, CSNK1E, DCTN1, DCTN2, DCTN3, HAUS1, HAUS2, HAUS3, HAUS4, HAUS5, HAUS6, HAUS7, HAUS8, HSP90AA1, IQCB1, KIF24, NEK2, NINL, ODF2, OFD1, PCM1, PCNT, PLK4, PPP2R1A, PRKACA, PRKAR2B, SDCCAG8, SFI1, SSNA1, TUBA1A, TUBA4A, TUBB, TUBB4A, TUBB4B, YWHAE, YWHAG.